Inhca (MGI:MGI:1919025)
Organism: Mus musculus
Type: Gene Ontology causal activity model

Annotated activities:
- Inhca has enzyme inhibitor activity; directly negatively regulates (-) carbonate dehydratase activity [PMID 17511619]
- Inhca has not iron ion binding [PMID 18712936]